Analyzing signaling activity and function in hematopoietic cells
Analyzing signaling activity and function in hematopoietic cells. Tobias Kull, et al. J Exp Med. 2021 Jul 5;218(7):e20201546. PMC8210623, F4

Simplified representation of the inflammatory NF-κB pathway with currently available detection and manipulation methods. After binding of TNF or LPS to their receptors, the pathway is activated and eventually releases the active transcription factor p65-p50, a heterodimer, into the nucleus, where transcription of many target genes is triggered. Tools for manipulation and quantification are available for various pathway components.

Candidate Homo sapiens genes, from OCR of the figure and alias matching: TNF, TLR4, MYD88, IRF3
